Pathway figure: Need for Individualized Risk Assessment in Cardiovascular Disease
Paper: The Need for Individualized Risk Assessment in Cardiovascular Disease. Hui Yin Lim, et al. J Pers Med. 2022 Jul;12(7):1140. PMC9323107, F2
Candidate Homo sapiens genes, from OCR of the figure and alias matching: TFPI, CAT, PLG
Candidate Mus musculus genes, from OCR of the figure and alias matching: Tfpi, Cat, st, Plg

Caption: A simplified coagulation cascade highlighting the key pathways examined by some of the available global coagulation assays (highlighted boxes) (Abbreviations: TFPI tissue factor pathway inhibitor; PAI-1 plasminogen activator inhibitor-1; tPA tissue plasminogen activator).
